Reaction class: C1c-C1c:*-*:C1a+C6a+N1a-C1a+C6a+N1a
KEGG reaction class RC00285 (atom-type changes at the reaction centre, the different atoms and the matched atoms)

Substrate-product pairs
- L-Alanine / D-Alanine

Reactions
- L-Alanine <=> D-Alanine (R00401)

Pathways
- D-Amino acid metabolism (rn00470)
- Metabolic pathways (rn01100)

Orthologs
- alanine racemase [EC:5.1.1.1] (K01775)
- Alr-MurF fusion protein [EC:5.1.1.1 6.3.2.10] (K01798)
